chaetolivacine A biosynthetic gene cluster (FunBGCs FBGC00635)

Organism: Chaetomium olivaceum SD-80A
Core enzymes: PKS-NRPS

Genes, in cluster order
- chaC (QJX57336.1; 365 aa, -): trans-acting enoylreductase ChaC
- chaB (QJX57337.1; 441 aa, +): Diels-Alderase ChaB
- chaA (QJX57338.1; 4063 aa, +): polyketide synthase-nonribosomal peptide synthetase ChaA

References: PMID 32010075, doi:10.3389/fmicb.2019.02958